Compound: alpha-D-Lyxose
KEGG compound C02204

## Properties
- Formula: C5H10O5
- Exact mass: 150.0528
- Mol weight: 150.13

## Comment
- D-Lyxose

## Cross-references
- PubChem: 5272
- ChEBI: 28543
- PDB-CCD: LDY[PDBj]
- NIKKAJI: J13.197K
